Automatic matches of the figure's words to Homo sapiens gene names (unchecked): MAPK8, PDXP, MMP1, MAPK9, TNF, MAPK10, HMGB1

Caption: CIN cells generate ROS and DAMPs like oxidised HMGB1, which trigger the local immune response in nearby cells through the Toll/NFκB pathway which in turn activates JNK and Mmp1. The activation of Mmp1 leads to basement membrane digestion and hemocyte recruitment. The recruited hemocytes subsequently trigger the apoptosis of underlying cells through secretion of TNFα and further activation of JNK. Note that the signalling processes are drawn in adjacent cells for clarity, but may all occur in the same cell. Dashed lines indicate the production of activated Toll ligand by a process that is not well characterized. This model is informed by data from [] and [] on hemocyte responses and [] on JNK activation of Toll.
Paper: Chromosomal instability triggers cell death via local signalling through the innate immune receptor Toll. Dawei Liu, et al. Oncotarget. 2015 Nov 17;6(36):38552-38565. PMC4770720, F7
Pathway figure: Chromosomal instability triggers cell death via local signalling through the innate immune receptor Toll
